Dimethylsulfide Degradation

ModelSEED biochemistry holds 8 reactions in this class.

Broader classes: Sulfur Compound Metabolism; Inorganic Nutrient Metabolism; Degradation/Utilization/Assimilation

Pathways whose reactions all fall in this class (3):
- dimethyl sulfide degradation I (2 reactions)
- dimethyl sulfide degradation II (oxidation) (5 reactions)
- dimethyl sulfide degradation III (oxidation) (1 reactions)